11-methyl-dodecanoyl-ACP (cpd11536) in ModelSEED biochemistry

formula C24H45N2O8PRS, charge -1, mass 553.0

Formed in:
- NADPH + H+ + 11-methyl-trans-dodec-2-enoyl-ACP <=> NADP + 11-methyl-dodecanoyl-ACP (rxn05399, EC 1.3.1.0)
- NADH + H+ + 11-methyl-trans-dodec-2-enoyl-ACP <=> NAD + 11-methyl-dodecanoyl-ACP (rxn05442, EC 1.3.1.0)
Consumed in:
- Malonyl-acyl-carrierprotein- + 11-methyl-dodecanoyl-ACP <=> CO2 + ACP + 13-methyl-3-oxo-tetra-decanoyl-ACP (rxn05400, EC 2.3.1.0)